CYP21A2: pathway-derived functional interactions
Reactome functional interaction network. Organism: Homo sapiens.

- CYP21A2 is acted on by [expression control] SP1.